Organism: Escherichia coli K-12 MG1655
General function: ATP binding

## Gene Ontology
Function: ATP binding

Protein: Uncharacterized chaperone protein YegD (yegD, b2069, UniProt P36928)